2-carboxy-5-(dihydroxymethyl)furan (cpd35075) in ModelSEED biochemistry

formula C6H5O5, charge -1, mass 157.102; SMILES O=C([O-])c1ccc(C(O)O)o1; InChIKey NJXYMGTXZMAACL-UHFFFAOYSA-M

Synonyms: 5-(dihydroxymethyl)-2-furoate; 5-(dihydroxymethyl)furan-2-carboxylate

MetaCyc CPD-17103; ChEBI 83388

Consumed in:
- O2 + 2-carboxy-5-(dihydroxymethyl)furan => H2O2 + H+ + 2,5-furan dicarboxylate (rxn41778)
- 2-carboxy-5-(dihydroxymethyl)furan => H2O + 5-formyl-2-furoate (rxn44527)